NADH dehydrogenase (ubiquinone) Fe-S protein 8
KEGG ortholog K03941
Symbol: NDUFS8
EC: 7.1.1.2

## Reactions catalysed
Ubiquinone + NADH + H+ + 4 H+ <=> Ubiquinol + NAD+ + 4 H+ (R11945)

## Pathways
Oxidative phosphorylation (map00190)
Metabolic pathways (map01100)
Thermogenesis (map04714)
Retrograde endocannabinoid signaling (map04723)
Non-alcoholic fatty liver disease (map04932)
Alzheimer disease (map05010)
Parkinson disease (map05012)
Amyotrophic lateral sclerosis (map05014)
Huntington disease (map05016)
Prion disease (map05020)
Pathways of neurodegeneration - multiple diseases (map05022)
Chemical carcinogenesis - reactive oxygen species (map05208)
Diabetic cardiomyopathy (map05415)

## Modules
NADH dehydrogenase (ubiquinone) Fe-S protein/flavoprotein complex, mitochondria (M00143)

## Diseases
Mitochondrial complex I deficiency (H00473)

## Functional classification
Enzymes > 7. Translocases > 7.1  Catalysing the translocation of protons > 7.1.1  Linked to oxidoreductase reactions > 7.1.1.2  NADH:ubiquinone reductase (H+-translocating)

## Genes in model organisms
Homo sapiens (human): NDUFS8
Mus musculus (house mouse): Ndufs8
Drosophila melanogaster (fruit fly): ND-23
Caenorhabditis elegans (nematode): ndus-8
Arabidopsis thaliana (thale cress): AT1G16700, AT1G79010
Rattus norvegicus (rat): Ndufs8
Danio rerio (zebrafish): ndufs8a, ndufs8b
Oryza sativa japonica (Japanese rice): 4334276

## Cross-references
GO: 0008137
TC: 3.D.1.6

## References
Procaccio V et al. cDNA sequence and chromosomal localization of the NDUFS8 human gene coding for the 23 kDa subunit of the mitochondrial complex I. Biochim Biophys Acta 1351:37-41 (1997) PMID:9116042
